The many roles of FAS receptor signaling in the immune system.
The many roles of FAS receptor signaling in the immune system. Andreas Strasser, et al. Immunity. ;30(2):180-192. PMC2956119, F2

This figure shows the mechanisms that control FASL-FAS induced apoptosis and BIM-dependent ‘BCL-2-regulated’ apoptosis in activated T and B cells during shutdown of acute or chronic immune responses.During shutdown of an acute T cell immune response (left side, top panel), the reduction in the concentrations of cytokines, such as IL-2 and IL-7, leads to a reduction in PI3K and AKT. This causes activation of the transcription factor FOXO3A, which promotes transcriptional induction of the pro-apoptotic BH3-only protein BIM and consequently activation of the ‘BCL-2-regulated’ apoptotic pathway. Furthermore, reduced antigen concentration leads to diminished TCR stimulation and consequently reduced activation of the REL-NF-κB and NF-AT transcription factors, which are known to promote expression of pro-survival proteins, such as BCL-2 or BCL-XL.As in shutdown of acute T cell immune responses, during shutdown of a chronic T cell response (left side, bottom panel) the availability of growth factors is also reduced, leading to the activation of BIM and initiation of the ‘BCL-2-regulated’ apoptotic pathway as described above. In addition, repeated TCR ligation triggers FASL expression on T cells leading to autocrine and/or paracrine stimulation of FAS, caspase-8 activation, activation of ‘effector’ caspases and consequently apoptosis as shown in .During shutdown of a B cell immune response (left side) FAS is induced on B cells and can be activated by FASL presented on T helper cells. This leads to B cell apoptosis when CD40 signaling is diminished due to reduced expression of CD40L on T helper cells, because this causes a reduction in the activity of the REL/NF-κB and NF-AT transcription factors, which normally promote expression of pro-survival proteins, such as c-FLIP. In addition, a reduction in the concentration of growth factors can lead to BIM up-regulation as described above.Abbreviations: γc Receptors: common gamma chain containing cytokine receptors (e.g. receptors for IL-2, IL-4, IL-7, IL-15); DISC: death inducing signaling complex; GF-Rec.: Growth factor receptors; TCR: T cell antigen receptor; PI3K: Phosphoinositide 3-kinases.

Candidate Homo sapiens genes, from OCR of the figure and alias matching: FAS, CD40, BCR
